UBE2Q2
Organism: Homo sapiens

Complexes listed under this subunit:
1. UBE2Q2 x2 [PDB; PDB:1zuo]